Caption: The FGFRs dimerize upon ligand binding and trigger a downstream cascade of signaling pathways. The FGFR receptors (1-4) can become activated by mutation, translocation, or gene amplification. An increase in circulating FGF ligands can also cause activation. Downstream signaling can trigger the mitogen activated protein kinase (MAPK) pathway, the phosphoinositide-3-kinase (PI3K/Akt) pathway, the phosphorylation of the signal transducer and activator of transcription (STAT), and the PLCγ activation of the DAG-PKC and IP3-Ca2+ cascade resulting in DNA transcription. Negative feedback loops can attenuate the signaling cascade at varying levels. As seen above, the “similar expression to FGF” (SEF) family members can interact with the cytoplasmic domain of FGFRs and inhibit downstream signaling. It is hypothesized that FGFRL1 (atypical receptor/FGFR5) may serve as a ligand trap, may dimerize with other transmembrane FGFRs and inhibit autophosphorylation, or may increase turnover rates of other FGFRs []. No evidence exists for these mechanisms.
Paper: Inhibition of the fibroblast growth factor receptor (FGFR) pathway: the current landscape and barriers to clinical application. Young Kwang Chae, et al. Oncotarget. 2017 Feb 28;8(9):16052-16074. PMC5362545, F1
Pathway figure: Inhibition of the fibroblast growth factor receptor (FGFR) pathway: the current landscape and barriers to clinical application
